Organism: Neospora caninum Liverpool
Source: Library of Apicomplexan Metabolic Pathways (LAMP)

Enzymes:
- Isocitrate dehydrogenase (ICDH1); EC Number: 1.1.1.42; Gene ID: NCLIV_039280
- Succinate semialdehyde dehydrogenase; EC Number: 1.2.1.16; Gene ID: NCLIV_068990
- Glutamate dehydrogenase; EC Number: 1.4.1.4; Gene ID: NCLIV_000130
- Glutamate transaminase; EC Number: 2.6.1.19; Gene ID: NCLIV_037280
- Glutamate decarboxylase; EC Number: 4.1.1.15; Gene ID: NCLIV_019490
- Aconitate hydratase; EC Number: 4.2.1.3; Gene ID: NCLIV_046260
- Glutamate-ammonia ligase; EC Number: 6.3.1.2; Gene ID: NCLIV_034160
- GABA transporter; EC Number: none; Gene ID: NCLIV_003090
- GABA transporter; EC Number: none; Gene ID: NCLIV_014580
- Oxoglutarate/malate translocator; EC Number: none; Gene ID: NCLIV_033680
- Amino acid transporter; EC Number: none; Gene ID: NCLIV_043960

The pathway described above is: Glutamine Utilization and GABA Shunt

Intracellular and extracellular Toxoplasma parasites can utilize glutamine in addition to glucose as source of carbon under normal growth conditions. It has been thought for a long time that T. gondii relies on glucose as the only carbon source from host for its metabolism. It has been recently found neither the host glucose nor is the glucose transporter essential to the growth of parasites in vitro. The genetic disruption of the parasite glucose uptake in the intracellular parasites had no effect on growth and the egressed parasites lacking glucose transporters showed restored gliding motility when glutamine was supplemented in the media [1]. This suggests that T. gondii tachyzoites can utilise glutamine in response to glucose starvation.
The presence of PDH complex in the apicoplast of T. gondii and Neospora caninum and many other apicomplexans as opposed its mitochondrial location in other organisms suggests the disconnection of glycolysis from TCA cycle. Studies have suggested that both the isoforms of NADH dehydrogenase are essential for the growth of T. gondii and even single knockout mutants displayed a decreased replication rate and also decreased mitochondrial membrane potential [2]. The mitochondrial respiratory chain has also been proved to be essential in Plasmodium yoeli as the inhibition of electron transport and mitochondrial depolarization with atovaquone treatment caused cellular damage and death [3]. The same effect was observed with atovaquone in T. gondii [4]. All these evidence suggest that the respiratory chain and oxidative phosphorylation are functional in apicomplexans T. gondii and Plasmodium species, although the pathway differs in several aspects from that of the hosts [5]. Although the functional respiratory chain is essential for parasite survival, the conditional knockout of the TCA cycle enzyme, succinyl-CoA synthetase resulted only in 30% reduction in growth rate and no alteration in the mitochondrial membrane potential was observed. This suggests that functional TCA cycle is not essential for parasite replication.
Metabolic profiling studies by MacRae et al showed that glucose is catabolised through a complete functional TCA cycle in intracellular and egressed tachyzoites. The inhibition of the TCA cycle enzyme citrate synthase also resulted in the partial inhibition of apicoplast-based de novo fatty acid biosynthesis pathway. Fatty acid biosynthesis pathway requires the reducing equivalent NADPH and it was suggested that TCA cycle enzymes replenish NADPH [6]. Immuno-localization studies showed that T. gondii aconitase enzyme is dually targeted to mitochondria and apicoplast and one of the two isoforms of isocitrate dehydrogenase (ICDH1) exhibits apicoplast localization [7]. This shows that citrate is not only a substrate for mitochondria-based TCA cycle and energy production and a partial TCA pathway also exists in the apicoplast. Therefore, aconitase and isocitrate dehydrogenase will catalyse the production of 2-oxoglutarate in the apicoplast, also leading to regeneration of NADPH. There were no experimental studies carried out to localise one of the two isoforms of citrate synthase, while the other isoform is localised to mitochondria [8]. Therefore, it is not clear whether citrate produced in the mitochondria is transported to apicoplast, where the remainder of the pathway takes place or the citrate is produced de novo in the apicoplast. This pathway has been drawn with available evidence and therefore it is drawn on the assumption that mitochondrial citrate is transported to the apicoplast.
The T. gondii, P. falciparum and N. caninum genomes possess genes putatively annotated as lysine decarboxylase previously. These proteins contain pyridoxal phosphate-dependent amino acid decarboxylase domains which share conserved domains with members of the bacterial amino acid decarboxylase superfamily [9]. The product of lysine decarboxylase enzyme, cadaverine was not detectable in the metabolic profiling studies in T. gondii. Experimental studies carried out with the null mutant of this gene in T. gondii had undetectable levels of GABA and elevated levels of glutamate. This was also accompanied by changes in the levels of other metabolites involved in central carbon metabolism. The lack of glutamine decarboxylase (GAD) activity in this null mutant suggests that this is the only gene in T. gondii genome that encodes GAD. In addition, the GAD activity was only observed even in wild type parasites when lysates were supplemented with ATP. This suggests that the activation of this enzyme requires ATP. MacRae et al also suggests the presence of genes for other genes of GABA shunt. These include glutamate transamidase, putatively annotated as ornithine transamidase, succinic-semialdehyde dehydrogenase and a GABA transporter, electronically annotated to contain sodium:neurotransmitter transporter domain. Homologs of these genes were also identified in N. caninum [7].

Sources and fates of metabolites:
- substrate Glutamine, from Host
- product GABA, used in Host
- substrate Citrate, from Tricarboxylic acid (TCA) cycle
- product Succinate, used in Tricarboxylic acid (TCA) cycle
- substrate NADP(+), from Fatty acid biosynthesis in the apicoplast
- product NADPH, used in Fatty acid biosynthesis in the apicoplast
- substrate Glutamate, from Glutamate metabolism
- product 2-oxoglutarate, used in Tricarboxylic acid (TCA) cycle
- substrate 2-oxoglutarate, from Tricarboxylic acid (TCA) cycle
